Category: 2.3.1.-  Acyltransferases
Organism: Homo sapiens
Source: scConnect, family

Members (4):
1. DGAT1, FASN, MOGAT2, NAT8L